iRC1080: Carbon fixation;Pyruvate metabolism
Organism: Chlamydomonas reinhardtii
1 reaction and 3 genes.

reaction | equation | compartment | EC | gene rule | PMID
MDHC_nadp_hr: Malate dehydrogenase (oxaloacetate decarboxylating) (NADP+) | L-Malate + NADP+ <=> CO2 + NADPH + Pyruvate | chloroplast | 1.1.1.40 | CRv4_Au5_s14_g5651_t1 or CRv4_Au5_s14_g5652_t1 or CRv4_Au5_s6_g12423_t1 | -